Relations of Homo sapiens ADP-D-ribose 2'-phosphate(4-) in Recon X, through Pathway Commons
Pathway Commons derived these pairs by rule from the database's reactions. Any PMIDs belong to those reactions, and may not test the pair.

ADP-D-ribose 2'-phosphate(4-) is produced from NADP(3-) [PMID 8382685, 8394137]; water [PMID 8382685, 8394137].